Relations of Homo sapiens PAK6-AS1 in Comparative Toxicogenomics Database, through Pathway Commons

PAK6-AS1 is affected by Resveratrol [PMID 23557933]; cadmium dichloride [PMID 26472689]; valproic acid [PMID 29154799].